Complex: Nphp1-Nphp4-Rpgrip1l complex
Species: Mus musculus
Database: CORUM
Synonyms: Nphp1-Nphp4-Nphp8 complex
Functions: cell-cell contact zone; ciliary transition zone
Cell line: IMCD3 cells
Purification: coimmunoprecipitation
Reference: PMID 21565611

Subunits (3):
- Rpgrip1l (Rpgrip1-like): Protein fantom
- Nphp1 (nephronophthisis 1 (juvenile) homolog (human)): Nephrocystin-1
- Nphp4 (nephronophthisis 4 (juvenile) homolog (human)): Nephrocystin-4
